Candidate Homo sapiens genes, from OCR of the figure and alias matching: IGF1, SLC22A8, PRKACG, PRKAR1A, PRKAR2A, PRKAR2B, PRKACA, PRKACB, PRKAR1B

Caption: IGF-1/PKA signaling pathway regulates OAT3 phosphorylation, expression and transport activity. P: phosphate group.
Paper: Insulin-like growth factor 1 modulates the phosphorylation, expression, and activity of organic anion transporter 3 through protein kinase A signaling pathway. Jinghui Zhang, et al. Acta Pharm Sin B. 2020 Jan;10(1):186-194. PMC6977015, F7
Pathway figure: IGF-1/PKA signaling pathway regulates OAT3 phosphorylation, expression and transport activity
